# J-104118
Type: synthetic organic

Targets:
- squalene synthase [FDFT1] (inhibitor, inhibition; pIC50 9.1; human)
- squalene synthase [FDFT1] (inhibitor, inhibition; pIC50 9.3; human)